Reaction: a globoside Gb4Cer (d18:1(4E)) + H2O = N-acetyl-D-galactosamine + alpha-D-Galactosyl-(1->4)-beta-D-galactosyl-(1->4)-beta-D-glucosyl-(1<->1)-ceramide
Not balanced or not checked.
Compounds:
- a globoside Gb4Cer (d18:1(4E)) (MNXM1104521; chebi:18259), C45H79N2O23*, charge 0, SMILES [*]C(=O)N[C@@H](CO[C@@H]1O[C@H](CO)[C@@H](O[C@@H]2O[C@H](CO)[C@H](O[C@H]3O[C@H](CO)[C@H](O)[C@H](O[C@@H]4O[C@H](CO)[C@H](O)[C@H](O)[C@H]4NC(C)=O)[C@H]3O)[C@H](O)[C@H]2O)[C@H](O)[C@H]1O)[C@H](O)/C=C/CCCCCCCCCCCCC
- H2O (WATER; mnx:WATER), H2O, charge 0, SMILES [H]O[H]
- N-acetyl-D-galactosamine (MNXM1105933; chebi:28037), C8H15NO6, charge 0, SMILES CC(=O)N[C@H]1C(O)O[C@H](CO)[C@H](O)[C@@H]1O
- alpha-D-Galactosyl-(1->4)-beta-D-galactosyl-(1->4)-beta-D-glucosyl-(1<->1)-ceramide (MNXM1371199; keggC:C04737), C37H66NO18*, charge 0, SMILES [*]C(=O)N[C@@H](CO[C@@H]1O[C@H](CO)[C@@H](O[C@@H]2O[C@H](CO)[C@H](O[C@H]3O[C@H](CO)[C@H](O)[C@H](O)[C@H]3O)[C@H](O)[C@H]2O)[C@H](O)[C@H]1O)[C@H](O)/C=C/CCCCCCCCCCCCC

The same reaction in each source database:
- KEGG: alpha-D-Galactosyl-(1->4)-beta-D-galactosyl-(1->4)-beta-D-glucosyl-(1<->1)-ceramide + N-Acetyl-D-galactosamine <=> Globoside + H2O

Names: globoside N-acetylhexosaminohydrolase; beta-N-acetylhexosaminidase
EC numbers: 3.2.1.52 (beta-N-acetylhexosaminidase)
Source identifiers: KEGG R04184
MetaNetX MNXR148586
